Organism: Parafrankia sp. (strain EAN1pec)

Sub-pathway: GMP from XMP (L-Gln route)
Step 1 of 1: GMP synthase [glutamine-hydrolyzing], gene guaA (Franean1_5989), UniProt A8LAX2, EC 6.3.5.2
  XMP + L-glutamine + ATP + H2O = GMP + L-glutamate + AMP + diphosphate + 2 H(+) [RHEA:11680]
  Function: Catalyzes the synthesis of GMP from XMP.
  Evidence for the pathway: by sequence model

Pathway: GMP biosynthesis (purine metabolism) in Parafrankia sp. (strain EAN1pec).
